Mmd: innate immunity interactions
Curated in InnateDB. Organism: Mus musculus.

- Irf8 interacts with Mmd (physical association; Mmd dna). chromatin immunoprecipitation array, macrophage, ascites, PMID 21731497